Reaction: Phenanthrene + Oxygen + NADH + H+ <=> 1-Phenanthrol + H2O + NAD+
KEGG reaction R05655

Equation:
Phenanthrene + Oxygen + NADH + H+ <=> 1-Phenanthrol + H2O + NAD+

Compounds:
  H2O (C00001, H2O)
  NAD+ (C00003, C21H28N7O14P2)
  NADH (C00004, C21H29N7O14P2)
  Oxygen (C00007, O2)
  H+ (C00080, H)
  Phenanthrene (C11422, C14H10)
  1-Phenanthrol (C11432, C14H10O)

Substrate-product pairs:
  NAD+ / NADH (RC00001)
  Phenanthrene / 1-Phenanthrol (RC00046)

Pathways:
  Polycyclic aromatic hydrocarbon degradation (map00624)
  Microbial metabolism in diverse environments (map01120)

Enzymes:
  (EC 1.14.13.-)
